# Cloricromen hydrohloride
KEGG drug D07736
Also called: Proendotel (TN)

Properties
Formula: C20H26ClNO5. HCl
Exact mass: 431.1266
Mol weight: 432.33

Efficacy
Anticoagulant, Vasodilator, Platelet aggregation inhibitor

Class
Blood modifier agent
DG01950  Antithrombotic agent
DG01708  Coumarin anticoagulant
DG01712  Antiplatelet agent

Classification
Anatomical Therapeutic Chemical (ATC) classification > B BLOOD AND BLOOD FORMING ORGANS > B01 ANTITHROMBOTIC AGENTS > B01A ANTITHROMBOTIC AGENTS > B01AC Platelet aggregation inhibitors excl. heparin > B01AC02 Cloricromen
Drug groups > Blood modifier agent > DG01950  Antithrombotic agent > DG01708  Coumarin anticoagulant > DG00154  Cloricromen
Drug groups > Blood modifier agent > DG01950  Antithrombotic agent > DG01712  Antiplatelet agent > DG00154  Cloricromen

Comment
ATC code: B01AC02
Chemical structure group: DG00154

Cross-references
PubChem: 51092032
LigandBox: D07736
